Compound: Neuropeptide FF
KEGG compound C16112

## Properties
- Sequence: Phe Leu Phe Gln Pro Gln Arg Phe-NH2
- Type: Peptide
- Organism: Homo sapiens

## Classification
- Bioactive peptides > Neuropeptides > Other neuropeptides

## Cross-references
- PubChem: 47205422
- ChEBI: 80326
- NIKKAJI: J518.908J
